Type: protein
Organism: Homo sapiens

Curated causal relations that act on it:
SAR1A (Small COPII coat GTPase SAR1A) up-regulates the quantity of [this protein] by binding; target in COPII vesicle.
  Evidence (PMID 30605680): Biogenesis of COPII vesicles is initiated by the activation of the small guanosine triphosphate (GTP)-binding protein secretion-associated Ras-related protein 1 (Sar1) at specialized subdomains of the ER, called ER exit sites (ERES) or transitional ER (tER). Membrane-bound Sar1 then recruits the inner COPII coat subcomplex, the Sec23/24 heterodimer.

Regulated entity: SEC24C
Identifier: P53992
Protein name: Protein transport protein Sec24C